3-methylthiopropanoate biosynthesis

Source: MetaCyc pathway diagram

Processes:
1. 1,2-dihydroxy-5-(methylsulfanyl)pent-1-en-3-one + O2 => CO + H+ + 3-(methylsulfanyl)propanoate + formate
   catalysed by: acireductone dioxygenase [iron(II)-requiring]; MtnD

Identifier: PWY-5389
